# PhnR2 regulon

Organism: Verminephrobacter eiseniae EF01-2
Source: RegPrecise 3
Regulator type: Transcription factor
Size: 5 genes in 2 operons
Method: comparative genomics reconstruction; positions are relative to the first gene's start codon

Regulated operons:
Operon phnS-phnT-phnU-phnW
  Site: ACTGTTGACAGT at -170 (score 4.7)
  phnS (Veis_0970): 2-aminoethylphosphonate ABC transport system, periplasmic component
  phnT (Veis_0969): 2-aminoethylphosphonate ABC transporter, ATP-binding protein
  phnU (Veis_0968): 2-aminoethylphosphonate ABC transporter permease component
  phnW (Veis_0967): 2-aminoethylphosphonate--pyruvate aminotransferase (EC 2.6.1.37)
Operon phnR2
  Site: ACTGTTGACAAT at 6 (score 5)
  phnR2 (Veis_1095): 2-aminoethylphosphonate uptake and metabolism regulator, GntR family

Biological process: Phosphonoacetate utilization; Phosphonate utilization; 2-aminoethylphosphonate utilization
Effector: 2-aminoethylphosphonate
Regulator family: GntR/Others
Regulator locus tag: Veis_1095
Regulog: PhnR2 - Comamonadaceae
